Automatic matches of the figure's words to Homo sapiens gene names (unchecked): DOCK3, OFCC1, SLC25A1, NFS1, TWIST1

Caption: Shown is a scheme of the biosynthetic pathway for Moco biosynthesis in bacteria and the proteins involved in this pathway (which were mainly identified by studies using the E. coli proteins). Mo-MPT is formed from 5′GTP with cPMP, MPT and MPT-AMP as intermediates. The first reaction involves an FeS cluster containing protein (schematically the MoaA protein is shown containing two 4Fe4S clusters). Mo-MPT can be further modified by formation of an bis-Mo-MPT intermediate, and further addition of a GMP molecule to each MPT unit, forming the bis-MGD cofactor. Both reactions are catalyzed by the MobA protein. Bis-MGD can be further modified by the addition of a sulfido-ligand at the Mo-active site, a reaction catalyzed by the L-cysteine desulfurase IscS. Alternatively, Mo-MPT is modified by the addition of CMP to form the MCD form of the cofactor. Here, a terminal sulfur ligand is added to the molybdenum site, generating sulfurated MCD, a reaction catalyzed by the L-cysteine desulfurase IscS. The names of the proteins involved in the reactions are colored in red, nucleotides required and molybdate are colored in blue.
Paper: The role of FeS clusters for molybdenum cofactor biosynthesis and molybdoenzymes in bacteria. Kenichi Yokoyama, et al. Biochim Biophys Acta. ;1853(6):1335-1349. PMC4834969, Figure 1
Pathway figure: The role of FeS clusters for molybdenum cofactor biosynthesis and molybdoenzymes in bacteria
